Pathway: 7,8-dihydroneopterin triphosphate biosynthesis
Organism: Chlorobium chlorochromatii (strain CaD3)

Class: Cofactor biosynthesis

Sub-pathway: 7,8-dihydroneopterin triphosphate from GTP
Step 1 of 1: GTP cyclohydrolase 1, gene folE (Cag_0372), UniProt Q3ATN0, EC 3.5.4.16
  GTP + H2O = 7,8-dihydroneopterin 3'-triphosphate + formate + H(+) [RHEA:17473]
  Evidence for the pathway: by sequence model
